Pathway figure: Possible mechanisms of UbcH7 regulation of Chk1 levels sand S phase
Paper: Ubiquitin control of S phase: a new role for the ubiquitin conjugating enzyme, UbcH7. Elizabeth A Whitcomb, et al. Cell Div. 2009;4:17-17. PMC2734563, F2
Possible Homo sapiens genes, matched automatically to the figure's text: PTEN, MCM7, BARD1, BRCA1

Caption: Possible mechanisms of UbcH7 regulation of Chk1 levels sand S phase. Conditions under normal or high levels of UbcH7 depicted on the left; after UbcH7 depletion, on the right. Decreased protein levels or decreased signaling pathways are noted by gray or lighter shading. (A) UbcH7 directly targets Chk1 for ubiquitination and degradation. If UbcH7 is directly involved in Chk1 ubiquitination, depletion of UbcH7 (right side) would result in an increase in Chk1. (B) UbcH7 increases Chk1 through a PTEN/Akt pathway. Depletion of UbcH7 (right) leads to decreased P-PTEN. Decreased activity through PTEN would increase Akt activity leading to increased P280-Chk1. The effect of UbcH7 on PTEN could be through inhibition of a phosphatase which affects the phosphorylation state of PTEN or through the inhibition of the E3 that targets PTEN for degradation. (C) UbcH7 activates Chk1 via alteration of Mcm7 levels. Decreased ubiquitination of Mcm7 through a UbcH7/E6-AP pathway (right) would lead to the imbalance of proteins in the Mcm2-7 complex. This in turn could lead to the activation of the S phase checkpoint and an increase in Chk1 levels. (D) UbcH7 depletion activates Chk1 through an increase in BRCA1/BARD1 function. The release of inhibition caused by UbcH7 (right) would lead to increased BRCA1/BARD1 ubiquitination and activation of the S phase checkpoint.
